apratoxin intermediate-[PCP domain within AprL NRPS] (cpd48614) in ModelSEED biochemistry

formula C59H95N8O16PR2S2, charge 0; SMILES *[NH2+][C@@H](COP(=O)([O-])OCC(C)(C)[C@@H](O)C(=O)NCCC(=O)NCCSC(=O)[C@@H]1CCCN1C(=O)[C@H]([C@@H](C)CC)N(C)C(=O)[C@H](C)N(C)C(=O)[C@H](Cc1ccc(OC)cc1)NC(=O)/C(C)=C/C1CSC([C@@H](C)[C@@H](O)C[C@H](C)C[C@H](O)C(C)(C)C)=N1)C(*)=O

MetaCyc Apratoxin-Intermediate-PCP-AprL

Formed in:
- apratoxin intermediate-[PCP domain within AprK NRPS] + L-prolyl-[PCP domain within AprLK NRPS] <=> H+ + a holo-PCP domain within [AprK NRPS] + apratoxin intermediate-[PCP domain within AprL NRPS] (rxn57970)
Consumed in:
- apratoxin intermediate-[PCP domain within AprL NRPS] <=> apratoxin A + a holo-PCP domain within [AprL NRPS] (rxn58256)